MIR4326 (Homo sapiens): relations recorded in Comparative Toxicogenomics Database

MIR4326 is affected by Aflatoxin B2 alpha [PMID 30157460]; aflatoxin B1 [PMID 30157460]; benzo[a]pyrene [PMID 30157460]; sodium arsenite [PMID 34032870].